# hsa-miR-139-3p
Organism: Homo sapiens
Identifier: MIMAT0004552

Regulation collected from pathway and interaction resources:
EZH2 (Histone-lysine N-methyltransferase EZH2) represses transcription of hsa-miR-139-3p [TransmiR; PMID 22370893]
JUN (Transcription factor Jun) induces transcription of hsa-miR-139-3p [TransmiR; PMID 25499265]
REST (RE1-silencing transcription factor) regulates transcription of hsa-miR-139-3p [TransmiR; PMID 24728992]
TP53 (Cellular tumor antigen p53) induces transcription of hsa-miR-139-3p [TransmiR; PMID 28119089]